MNXR199659: reaction in the MetaNetX namespace

Reaction: 3 malonyl-CoA (MNXM1106093) + 3 methylmalonyl-CoA (MNXM1107905) + an (R)-2-methoxymalonyl-[acp] (MNXM1562603) + 3-amino-5-hydroxybenzoyl-[polyketide synthase] (MNXM1562696) + 14 H(+) (MNXM1) + 7 NADPH (MNXM738702) = 7 CO2 (MNXM13) + octaketide-[ansamitomycin PKS] (MNXM1563064) + 7 NADP(+) (MNXM5) + 6 CoA (MNXM727276) + a soluble [acyl-carrier protein] (MNXM740695) + 4 H2O (WATER)
Mass and charge balanced.
Compounds:
- malonyl-CoA (MNXM1106093; chebi:57384), C24H33N7O19P3S, charge -5, SMILES CC(C)(COP(=O)([O-])OP(=O)([O-])OC[C@H]1O[C@@H](N2C=NC3=C2N=CN=C3N)[C@H](O)[C@@H]1OP(=O)([O-])[O-])[C@@H](O)C(=O)NCCC(=O)NCCSC(=O)CC(=O)[O-]
- methylmalonyl-CoA (MNXM1107905; chebi:59916), C25H35N7O19P3S, charge -5, SMILES CC(C(=O)[O-])C(=O)SCCNC(=O)CCNC(=O)[C@H](O)C(C)(C)COP(=O)([O-])OP(=O)([O-])OC[C@H]1O[C@@H](N2C=NC3=C2N=CN=C3N)[C@H](O)[C@@H]1OP(=O)([O-])[O-]
- an (R)-2-methoxymalonyl-[acp] (MNXM1562603; metacycM:2-Methoxymalonyl-ACP), C18H28N3O12PS*2, charge -2, SMILES [*]N[C@@H](COP(=O)([O-])OCC(C)(C)[C@@H](O)C(=O)NCCC(=O)NCCSC(=O)[C@H](OC)C(=O)[O-])C([*])=O
- 3-amino-5-hydroxybenzoyl-[polyketide synthase] (MNXM1562696; metacycM:Amino-Hydroxybenzoyl-PKS), C21H30N4O10PS*2, charge -1, SMILES [*]N[C@@H](COP(=O)([O-])OCC(C)(C)[C@@H](O)C(=O)NCCC(=O)NCCSC(=O)C1=CC(N)=CC(O)=C1)C([*])=O
- H(+) (MNXM1; mnx:PROTON), H, charge 1, SMILES [H+]
- NADPH (MNXM738702; chebi:57783), C21H26N7O17P3, charge -4, SMILES NC(=O)C1=CN([C@@H]2O[C@H](COP(=O)([O-])OP(=O)([O-])OC[C@H]3O[C@@H](N4C=NC5=C4N=CN=C5N)[C@H](OP(=O)([O-])[O-])[C@@H]3O)[C@@H](O)[C@H]2O)C=CC1
- CO2 (MNXM13; chebi:16526), CO2, charge 0, SMILES O=C=O
- octaketide-[ansamitomycin PKS] (MNXM1563064; metacycM:Proansamitocin-intermediate-PKS), C39H58N4O14PS*2, charge -1, SMILES [*]N[C@@H](COP(=O)([O-])OCC(C)(C)[C@@H](O)C(=O)NCCC(=O)NCCSC(=O)CC(O)/C(C)=C/C(C)C(O)CC(=O)/C(=C/C=C/C(C)CC1=CC(O)=CC(N)=C1)OC)C([*])=O
- NADP(+) (MNXM5; chebi:58349), C21H25N7O17P3, charge -3, SMILES NC(=O)C1=CC=C[N+]([C@@H]2O[C@H](COP(=O)([O-])OP(=O)([O-])OC[C@H]3O[C@@H](N4C=NC5=C4N=CN=C5N)[C@H](OP(=O)([O-])[O-])[C@@H]3O)[C@@H](O)[C@H]2O)=C1
- CoA (MNXM727276; chebi:57287), C21H32N7O16P3S, charge -4, SMILES CC(C)(COP(=O)([O-])OP(=O)([O-])OC[C@H]1O[C@@H](N2C=NC3=C2N=CN=C3N)[C@H](O)[C@@H]1OP(=O)([O-])[O-])[C@@H](O)C(=O)NCCC(=O)NCCS
- a soluble [acyl-carrier protein] (MNXM740695; metacycM:ACP), C14H25N3O8PS*2, charge -1, SMILES [*]N[C@@H](COP(=O)([O-])OCC(C)(C)[C@@H](O)C(=O)NCCC(=O)NCCS)C([*])=O
- H2O (WATER; mnx:WATER), H2O, charge 0, SMILES [H]O[H]

The same reaction in each source database:
- MetaCyc RXN-22933: 3-amino-5-hydroxybenzoyl-[polyketide synthase] + 3 malonyl-CoA + 3 methylmalonyl-CoA + an (R)-2-methoxymalonyl-[acp] + 7 NADPH + 14 H+ => octaketide-[ansamitomycin PKS] + a soluble [acyl-carrier protein] + 6 coenzyme A + 7 CO2 + 4 H2O + 7 NADP+
